Malonyl-CoA biosynthesis in Arabis hirsuta (Hairy rock-cress) (Turritis hirsuta)

Class: Lipid metabolism

Sub-pathway: malonyl-CoA from acetyl-CoA
Step 1 of 1: Acetyl-coenzyme A carboxylase carboxyl transferase subunit beta, chloroplastic, gene accD, UniProt A4QK27, EC 2.1.3.15
  N(6)-carboxybiotinyl-L-lysyl-[protein] + acetyl-CoA = N(6)-biotinyl-L-lysyl-[protein] + malonyl-CoA [RHEA:54728]
  Cofactors: Zn(2+)
  Location: Plastid, chloroplast stroma
  Function: Component of the acetyl coenzyme A carboxylase (ACC) complex. Biotin carboxylase (BC) catalyzes the carboxylation of biotin on its carrier protein (BCCP) and then the CO(2) group is transferred by the transcarboxylase to acetyl-CoA to form malonyl-CoA.
  Evidence for the pathway: by sequence model
